Relations of Homo sapiens PRF1 in Comparative Toxicogenomics Database, through Pathway Commons
Pathway Commons computed the links between genes from records about chemicals. Many just mean that two genes share a chemical or a treatment in the cited papers.

PRF1 has its expression controlled by IL2 [PMID 10544201]; MAPK1 [PMID 20082299]; MAPK8 [PMID 20082299]; TGFB1 [PMID 20145137].
PRF1 has its state changed by IL2; SLC28A1 [PMID 19139132, 19394699].
PRF1 is affected by 2-(2-amino-3-methoxyphenyl)chromen-4-one [PMID 20082299]; 5-azacytidine [PMID 19394699]; Arsenic [PMID 18414638]; CGP 52608 [PMID 28238834]; FR900359 [PMID 37730182]; Pentoxifylline [PMID 17880773]; Resveratrol [PMID 20082299]; anthra[1,9-cd]pyrazol-6(2H)-one [PMID 20082299]; benzo[a]pyrene [PMID 27901495]; bortezomib [PMID 20977926]; dichlorvos [PMID 16002202]; fulvestrant [PMID 20145137]; nickel atom [PMID 23195993, 25583101]; poly(I:C) [PMID 23618096]; sirolimus [PMID 16477233]; tamoxifen [PMID 20145137]; testosterone enanthate [PMID 17440010]; triclosan [PMID 30510588]; tris(2-butoxyethyl) phosphate [PMID 29024780]; valproic acid [PMID 28001369, 29154799]; ziram [PMID 21859362, 22038140].
PRF1 is in a complex with RORA.